MNXR136927: long chain aldehyde reductase (c16:1(c7))

Reaction: NADH + cis-hexadec-7-enal = cis-hexadec-7-enol + NAD(+)
Not balanced or not checked.

The same reaction in each source database:
- ModelSEED rxn12353 (long chain aldehyde reductase (c16:1(c7)); C16:1(C7)-ALDEHYDE-REDUCTASE-RXN): NADH + cis-hexadec-7-enal = NAD + cis-hexadec-7-enol
